Reactions and enzymes of one metabolic pathway
- thalianol synthase (EC 5.4.99.31) [Arabidopsis thaliana THAS1]: (3S)-2,3-epoxy-2,3-dihydrosqualene = thalianol
   note: natural substrates
   ids: MetaCyc RXN-9630; BRENDA BR49626
-  (EC 1.14.14): thalianol + dioxygen + reduced [NADPH-hemoprotein reductase] = 7beta-hydroxythalianol + oxidized [NADPH-hemoprotein reductase] + H2O
   note: This reaction appears to occur in Arabidopsis thaliana, but the site of the hydroxylation is unknown. GC-MS data indicate that the hydroxyl group is attached to one of the four available carbon atoms in ring B or C of thalianol labeled R, R1, R2, and R3 in the diagram |CITS: [18356490]| ; natural substrates, generic, protein
   ids: MetaCyc RXN-9631
-  (EC 1.14.19): 7beta-hydroxythalianol + dioxygen + reduced [NADPH-hemoprotein reductase] = desaturated 7beta-hydroxythalianol + oxidized [NADPH-hemoprotein reductase] + H2O
   note: natural substrates, generic, protein
   ids: MetaCyc RXN-9637
Gene names in square brackets are Swiss-Prot proteins with that EC number.

Pathway: thalianol and derivatives biosynthesis (MetaCyc pathway; reactions matched in BKMS-react)